# FANCD2
Organism: Homo sapiens

Complexes listed under this subunit:
1. D1-D2-G-X3 complex: FANCG, XRCC3, BRCA2, FANCD2 [SIGNOR]
2. Fanconi anemia ID complex: FANCD2, FANCI [ComplexPortal, PDB, SIGNOR; PMID 32269332, 14755292, 19965384, 24773018; PDB:6vaf, PDB:6vae, PDB:6vad, PDB:6vaa]